5,15-diphenylporphine
Rattus norvegicus, Comparative Toxicogenomics Database, MeSH C510101

Interactions in context:
- 5,15-diphenylporphine inhibits the reaction [EDN1 protein results in increased expression of CCND1 mRNA] (PMID 30670587)
- 5,15-diphenylporphine inhibits the reaction [EDN1 protein results in increased expression of CCND1 protein] (PMID 30670587)
- 5,15-diphenylporphine inhibits the reaction [EDN1 protein results in increased expression of SKP2 mRNA] (PMID 30670587)
- 5,15-diphenylporphine inhibits the reaction [EDN1 protein results in increased expression of SKP2 protein] (PMID 30670587)

Effects on cell and tissue processes:
- 5,15-diphenylporphine inhibits the reaction [EDN1 protein results in increased G1/S transition of mitotic cell cycle], in Astrocytes, Cells, Cultured (PMID 30670587)
